Estradiol
Caiman latirostris, Comparative Toxicogenomics Database, MeSH D004958

Estradiol results in increased expression of protein:
- ACTA2, AR, DES (PMID 28947387)

Estradiol results in decreased expression of protein:
- ESR1 (PMID 28947387)

Estradiol results in increased expression of mRNA:
- NR5A1 (PMID 23747749)

Estradiol results in decreased expression of mRNA:
- SOX9 (PMID 23747749)

Effects on cell and tissue processes:
- Estradiol results in increased cell population proliferation, in Oviducts, Epithelial Cells (PMID 28947387)
- Estradiol affects male gonad development, in Testis (PMID 23747749)
- Estradiol results in increased positive regulation of cell size, in Oviducts, Epithelium (PMID 28947387)
